Reaction: 16,17-dihydro-16alpha,17-dihydroxy gibberellin A12 (MNXM728297) = 16alpha, 17-epoxy gibberellin A12 (MNXM741712) + H2O (WATER)
Mass and charge balanced.
Compounds:
- 16,17-dihydro-16alpha,17-dihydroxy gibberellin A12 (MNXM728297; metacycM:CPD-12360), C20H28O6, charge -2, SMILES C[C@@]12CCC[C@@](C)(C(=O)[O-])[C@H]1[C@H](C(=O)[O-])[C@@]13C[C@@H](CC[C@@H]21)[C@@](O)(CO)C3
- 16alpha, 17-epoxy gibberellin A12 (MNXM741712; metacycM:CPD-12353), C20H26O5, charge -2, SMILES C[C@@]12CCC[C@@](C)(C(=O)[O-])[C@H]1[C@H](C(=O)[O-])[C@@]13C[C@@H](CC[C@@H]21)C1(CO1)C3
- H2O (WATER; mnx:WATER), H2O, charge 0, SMILES [H]O[H]

The same reaction in each source database:
- ModelSEED: H2O + 16alpha, 17-epoxy GA12 = 16, 17-dihydro-16alpha, 17-dihydroxy GA12

Names: RXN-11392.c

Source identifiers: ModelSEED rxn21775
MetaNetX MNXR176015
